iAM_Pb448: Butanoate metabolism
Organism: Plasmodium berghei
1 reaction and 1 gene.
The model file names no subsystems; reactions are grouped by the subsystem or pathway that their identifiers have in BiGG, VMH, KEGG or MetaCyc, so a group may be only a fragment of its pathway.

1. HCO3 equilibration reaction, EC 4.2.1.1
   CO2 + H2O <-> H+ + Bicarbonate  (cytosol)
   Genes: PBANKA_090900